#; yurRQPONML

Organism: Bacillus subtilis 168
Source: DBTBS 4.1

Genes; Synonyms; Direction; Genome position; function, COG ID and conserved groups, where given
yurR; -; 3352789..3353907; COG0665E; x0835-BAC
yurQ; -; 3352312..3352686; COG0322L
yurP; frlB; -; 3350137..3351123
yurO; frlO; -; 3348788..3350056
yurN; frlN; -; 3347852..3348730
yurM; -; 3346946..3347848
yurL; -; 3346078..3346932
Operon evidence: Northern blotting (7.5 kb transcript)
Reference: Yoshida K, et al. (2003)
Comments: The long mRNA molecule agrees poorly with the sequence and with the microarray data. The Northern blotting results also showed yurP (1.0 kb) and yurPO (2.5 kb) transcripts.
Binding factor
Regulation; Location; Absolute position; Binding seq.(cis-element); Experimental evidence
YurK; Negative; +1:+50; 3352094..3352143; ATATAATGTTATATAACGTTATATAATAAAAACGAGGAGTGAAGGATTTG
Deppe VM, et al. (2011): PE GS RG
Terminator sequence; Absolute position; Position from stop codon; Free energy [kcal/mol]
Downstream of
AAAAACGAGAATACTATAAGCAGTGTCTCGTTTTTTATGCCTGTT >>>>>>>>>> <<<<<<<<<
yurM
